D-alanine biosynthesis in Geobacillus stearothermophilus (Bacillus stearothermophilus)

Class: Amino-acid biosynthesis

Sub-pathway: D-alanine from L-alanine
Step 1 of 1: Alanine racemase, gene alr, UniProt P10724, EC 5.1.1.1
  L-alanine = D-alanine [RHEA:20249] PMID:10079072, PMID:12203980, PMID:12741835
  Cofactors: pyridoxal 5'-phosphate
  Regulation: Inhibited by acetate and propionate. Irreversibly inhibited by cycloserine.
  Evidence for the pathway: by sequence model
